MNXR155758: Galactolipid acylhydrolase (DGDG)(16:1(9Z)/16:0)

Reaction: hexadecanoate (MNXM108) + 3-(6-O-alpha-D-galactosyl-beta-D-Galactosyl)-sn-glycerol (MNXM1092851) + (9Z)-hexadecenoate (MNXM1107900) = Digalactosyl-diacylglycerol(16:1(9Z)/16:0) (MNXM1092839) + 2 H2O (WATER)
Not balanced or not checked.
Compounds:
- hexadecanoate (MNXM108; chebi:7896), C16H31O2, charge -1, SMILES CCCCCCCCCCCCCCCC(=O)[O-]
- 3-(6-O-alpha-D-galactosyl-beta-D-Galactosyl)-sn-glycerol (MNXM1092851; biggM:dggl)
- (9Z)-hexadecenoate (MNXM1107900; chebi:32372), C16H29O2, charge -1, SMILES CCCCCC/C=C\CCCCCCCC(=O)[O-]
- Digalactosyl-diacylglycerol(16:1(9Z)/16:0) (MNXM1092839; biggM:dgdg1619Z160)
- H2O (WATER; mnx:WATER), H2O, charge 0, SMILES [H]O[H]

The same reaction in each source database:
- BiGG DGDGH_HDE_PALM_h (Galactolipid acylhydrolase (DGDG)(16:1(9Z)/16:0)): 2 H+ + Hexadecanoate (n-C16:0) + Hexadecenoate (n-C16:1) + 3-(6-O-alpha-D-galactosyl-beta-D-Galactosyl)-sn-glycerol = 2 H2O H2O + Digalactosyl-diacylglycerol(16:1(9Z)/16:0)
